Possible Homo sapiens genes, matched automatically to the figure's text: GAST, CUX1, MEOX2

Caption: (A) The pathway is classified into three groups based on the enzymatic activity and subcellular localization. Plastidial terpene cyclases convert the precursor geranylgeranyl diphosphate (GGDP) into ent-copalyl diphosphate (CDP), and subsequently into ent-kaurene, in a two-step process catalyzed by ent-copalyl diphosphate synthase (CPS) and ent-kaurene synthase (KS). Cytochrome P-450 mono-oxygenases such as ent-kaurene oxidase (KO), ent-kaurenoic acid oxidase (KAO) yield GA12. Cytoplasmic dioxygenases are responsible for the latest steps and conversion to bioactive gibberellins and their inactive catabolites. GA12 in potato is early 13-hydroxylated by GA 13-oxidase (GA13ox). As indicated by curved dotted T-lines or arrows emerging from the bioactive GA1, GA20ox and GA3ox corresponding transcripts are under negative feed-back regulation, whereas GA2ox mRNA is under positive feed-forward regulation by GA1. (B) Neighbor-joining tree obtained with the alignment of the amino acid sequences: St3ox1 and St3ox2 correspond to potato StGA3ox1 (FJ792644) and StGA3ox2 (FJ792643); At3ox1 and At3ox2 to arabidopsis AtGA3ox1 (NM101424) and AtGA3ox2 (NM106683); Ps3ox1 to pea PsGA3ox1 (AF010167), Ls3h1 and Ls3h2 to lettuce LsGA3ox1 (AB012205) and LsGA3ox2 (AB012206); Le3ox1 and Le3ox2 to tomato SlGA3ox1 (AB010991) and SlGA3ox2 (AB010992), tobacco Nty is NtGA3ox1 (AB032198), and Os3ox1 and Os3ox2 are rice genes OsGA3ox1 and OsGA3ox2 (AB054084 and AB056519).
Paper: Gibberellin A1 Metabolism Contributes to the Control of Photoperiod-Mediated Tuberization in Potato. Jordi Bou-Torrent, et al. PLoS One. 2011;6(9):e24458. PMC3178525, F1
Pathway figure: Gibberellin A1 Metabolism Contributes to the Control of Photoperiod-Mediated Tuberization in Potato
